TGFB2 and Bone Morphogenetic Proteins in the Trabecular Meshwork and Glaucoma
The Role of TGF-β2 and Bone Morphogenetic Proteins in the Trabecular Meshwork and Glaucoma. Robert J. Wordinger, et al. J Ocul Pharmacol Ther. 2014 Mar 1;30(2-3):154-162. PMC3991963, F1

A schematic representation of the TGF-β signaling pathway and regulation of ECM crosslinking enzymes in the TM. The TGF-β ligand first binds the TGFβ-RII receptor resulting in the phosphorylation of the TGFβ-RII receptor. Subsequently, transcription factors R-Smad2/3 are phosphorylated and bind to Co-Smad4. The R-Smad2/3-Co-Smad4 complex is translocated into the nucleus, and in the presence of coactivators, it binds specific genes to activate transcription of proforms of BMP-1 and LOX family members. The proform of BMP-1 is activated by procollagen C proteinase enhancer (PCOLCE) proteins 1 and 2. BMP-1 then cleaves pro-LOX and pro-LOXL1 into their active enzymes. Activated LOX and LOXL1 subsequently crosslink collagen and elastin fibers in the ECM of the TM. Activation of TGM2 is thought to be either by Ca2+, guanidine nucleotides, or the redox potential. BMP, bone morphogenetic protein; ECM, extracellular matrix; LOX, lysyl oxidase; TGF-β, transforming growth factor-beta; TM, trabecular meshwork.

Text mining of the figure suggests these Homo sapiens genes: FST, TGFB2, LTBP1, THBS1, BMP4, SMAD5, SMAD1, BMP1, LOX, TGM2, LOXL2, LOXL3, LOXL4
